TNIK (TRAF2 and NCK interacting kinase)
Homo sapiens, PhosphoSitePlus kinase-substrate dataset

Notation: residue and position, then seven residues on each side, with modifiable residues in lower case

Substrates (3):
- HTT (huntingtin): S13 kLMkAFEsLksFQQQ (in vivo and in vitro); T3 _____MAtLEkLMkA (in vivo and in vitro)
- SMAD1 (SMAD family member 1): T322 sNVNRNStIENTRRH in MH2 (in vivo and in vitro)
- TCF7L2 (transcription factor 7 like 2): S177 QALkDARsPsPAHIV in CTNNB1_binding (in vivo and in vitro)
